Foxf1 (MGI:MGI:1347470)
GO-CAM causal activity model. Organism: Mus musculus.

Annotated activities:
- Foxf1 has RNA polymerase II cis-regulatory region sequence-specific DNA binding; input Gata4 [direct assay: PMID 15987774]
- Foxf1 acts causally upstream of or within smooth muscle cell differentiation (results in acquisition of features of mesodermal cell) [genetic interaction: PMID 17881493]
- Foxf1 acts causally upstream of or within negative regulation of transcription by RNA polymerase II (input Cxcl12) [mutant phenotype: PMID 18421012]
- Foxf1 acts causally upstream of or within embryonic foregut morphogenesis [mutant phenotype: PMID 11493558]
- Foxf1 acts causally upstream of or within smoothened signaling pathway (occurs in lung) [direct assay: PMID 11493558]
- Foxf1 acts causally upstream of or within extracellular matrix organization (occurs in gut) [genetic interaction: PMID 16439479]
- Foxf1 acts causally upstream of or within obsolete cellular response to organic cyclic compound [mutant phenotype: PMID 18421012]
- Foxf1 acts causally upstream of or within embryonic digestive tract development (results in development of gut) [genetic interaction: PMID 16439479]
- Foxf1 acts causally upstream of or within lung development [mutant phenotype: PMID 11437453]
- Foxf1 acts causally upstream of or within positive regulation of cell migration [mutant phenotype: PMID 17261592]
- Foxf1 acts causally upstream of or within lateral mesodermal cell differentiation [mutant phenotype: PMID 11124112]
- Foxf1 acts causally upstream of or within mesenchyme migration [mutant phenotype: PMID 17261592]
- Foxf1 acts causally upstream of or within cell-cell adhesion [mutant phenotype: PMID 11124112]
- Foxf1 acts causally upstream of or within detection of wounding [mutant phenotype: PMID 12500195]
- Foxf1 acts causally upstream of or within trachea development (results in development of trachea) [mutant phenotype: PMID 11493558]
- Foxf1 acts causally upstream of or within epithelial cell differentiation involved in mammary gland alveolus development (occurs in right lung cranial lobe alveolus) [genetic interaction: PMID 16691571]
- Foxf1 acts causally upstream of or within mesoderm development [genetic interaction: PMID 11124112]
- Foxf1 acts causally upstream of or within epithelial tube branching involved in lung morphogenesis (occurs in right lung) [mutant phenotype: PMID 11493558]
- Foxf1 acts causally upstream of or within positive regulation of transcription by RNA polymerase II (input Itgb3) [direct assay: PMID 17261592]
- Foxf1 acts causally upstream of or within somitogenesis [mutant phenotype: PMID 11124112]
- Foxf1 acts causally upstream of or within smooth muscle cell differentiation [mutant phenotype: PMID 11493558]
- Foxf1 acts causally upstream of or within vasculogenesis [mutant phenotype: PMID 11124112]
- Foxf1 acts causally upstream of or within lung lobe morphogenesis [mutant phenotype: PMID 11493558]
- Foxf1 acts causally upstream of or within establishment of epithelial cell apical/basal polarity (occurs in colon epithelium; occurs in gut endothelial cell) [genetic interaction: PMID 16439479]
- Foxf1 acts causally upstream of or within in utero embryonic development [mutant phenotype: PMID 11124112]
- Foxf1 acts causally upstream of or within positive regulation of cell-substrate adhesion [mutant phenotype: PMID 17261592]
- Foxf1 acts causally upstream of or within right lung morphogenesis [mutant phenotype: PMID 11493558]
- Foxf1 acts causally upstream of or within lung morphogenesis [mutant phenotype: PMID 11493558]
- Foxf1 acts causally upstream of or within lung alveolus development (results in development of right lung caudal lobe alveolar system) [mutant phenotype: PMID 11493558]
- Foxf1 acts causally upstream of or within positive regulation of mesenchymal cell proliferation [mutant phenotype: PMID 11124112]
- Foxf1 acts causally upstream of or within lung alveolus development (results in development of left lung alveolar system) [mutant phenotype: PMID 11493558]
- Foxf1 acts causally upstream of or within negative regulation of mast cell degranulation [mutant phenotype: PMID 18421012]
- Foxf1 acts causally upstream of or within positive regulation of transcription by RNA polymerase II [direct assay: PMID 7958446]
- Foxf1 acts causally upstream of or within negative regulation of transcription by RNA polymerase II (input Vcam1) [mutant phenotype: PMID 11124112]
- Foxf1 acts causally upstream of or within lung development (results in development of lung) [mutant phenotype: PMID 11493558]
- Foxf1 acts causally upstream of or within determination of left/right symmetry [mutant phenotype: PMID 11493558]
- Foxf1 acts causally upstream of or within negative regulation of transcription by RNA polymerase II (input Irx3) [mutant phenotype: PMID 11124112]
- Foxf1 acts causally upstream of or within negative regulation of inflammatory response [mutant phenotype: PMID 18421012]
- Foxf1 acts causally upstream of or within cellular response to cytokine stimulus [direct assay: PMID 9486531]
- Foxf1 acts causally upstream of or within animal organ morphogenesis [mutant phenotype: PMID 11809759]
- Foxf1 has transcription cis-regulatory region binding [direct assay: PMID 7958446]
- Foxf1 has transcription cis-regulatory region binding; input Itgb3 [direct assay: PMID 17261592]
Other statements:
- Foxf1 (located in nucleus) [direct assay: PMID 17261592]